# Csnk1d (casein kinase 1, delta)

Organism: Rattus norvegicus
Source: PhosphoSitePlus kinase-substrate dataset
Notation: residue and position, then seven residues on each side, with modifiable residues in lower case

Substrates (2):
- Foxo1 (forkhead box O1): S316 PRTSsNAsTIsGRLs (in vivo and in vitro, human kinase); S319 SsNAsTIsGRLsPIM (in vivo and in vitro, human kinase)
- Ppp1r1b (protein phosphatase 1, regulatory (inhibitor) subunit 1B): S137 EEDEEEDsQAEVLKG in DARPP-32 (in vivo); T34 MIRRRRPtPALLFRV in DARPP-32 (in vivo)
